A compound

Properties:
Formula: C7H12NO6SR

Reactions:
Thiohydroximic acid + UDP-glucose <=> this compound + UDP (R08687, EC 2.4.1.195)
this compound + 3'-Phosphoadenylyl sulfate <=> Glucosinolate + Adenosine 3',5'-bisphosphate (R08688, EC 2.8.2.38)

Pathways:
Glucosinolate biosynthesis (map00966)

Name of this compound: desulfo-Glucosinolate
KEGG compound C17259
Also called: Desulfoglucosinolate

Cross-references:
PubChem: 96023666
ChEBI: 80991
